A glycan

Properties:
- Mass: 1440.4
- Composition: (GlcNAc)7

The glycan described above: (GlcNAc)7
KEGG glycan G12175

Cross-references:
- CCSD
- GlyTouCan: G45618KR
- JCGGDB: JCGG-STR015877
